Ortholog: exportin-1
KEGG ortholog K14290
Symbol: XPO1, CRM1

Pathways:
  Ribosome biogenesis in eukaryotes (map03008)
  Nucleocytoplasmic transport (map03013)
  Viral life cycle - HIV-1 (map03250)
  MAPK signaling pathway - fly (map04013)
  Influenza A (map05164)
  Human T-cell leukemia virus 1 infection (map05166)

Functional classification:
  KEGG Orthology (KO) > Brite Hierarchies > Protein families: genetic information processing > Messenger RNA biogenesis
  KEGG Orthology (KO) > Brite Hierarchies > Protein families: genetic information processing > Ribosome biogenesis
  KEGG Orthology (KO) > Brite Hierarchies > Protein families: genetic information processing > Transfer RNA biogenesis
  KEGG Orthology (KO) > Brite Hierarchies > Protein families: genetic information processing > Chromosome and associated proteins
  Messenger RNA biogenesis > Eukaryotic type > mRNA surveillance and transport factors > Transport factors > Ran-mediated transport factors
  Ribosome biogenesis > Eukaryotic type > Pre-40S particles > Export and cytoplasmic maturation factors
  Ribosome biogenesis > Eukaryotic type > Pre-60S particles > Export and cytoplasmic maturation factors
  Transfer RNA biogenesis > Eukaryotic type > tRNA transport factors > tRNA export factors
  Chromosome and associated proteins > Eukaryotic type > Centrosome formation proteins > Centrosome duplication proteins > Regulators of centriole replication

Genes in model organisms:
  Homo sapiens (human): XPO1
  Mus musculus (house mouse): Xpo1
  Drosophila melanogaster (fruit fly): emb
  Caenorhabditis elegans (nematode): xpo-1
  Saccharomyces cerevisiae (budding yeast): CRM1
  Arabidopsis thaliana (thale cress): XPO1B, XPO1A
  Rattus norvegicus (rat): Xpo1
  Danio rerio (zebrafish): xpo1a, xpo1b
  Schizosaccharomyces pombe (fission yeast): crm1
  Oryza sativa japonica (Japanese rice): 4334849

Cross-references:
  COG: COG5101
  TC: 1.I.1

References:
  Koyama M and Matsuura Y. An allosteric mechanism to displace nuclear export cargo from CRM1 and RanGTP by RanBP1. EMBO J 29:2002-13 (2010) doi:10.1038/emboj.2010.89
  Fei E et al. Nucleocytoplasmic shuttling of dysbindin-1, a schizophrenia-related protein, regulates synapsin I expression. J Biol Chem 285:38630-40 (2010) doi:10.1074/jbc.M110.107912
  Fornerod M et al. The human homologue of yeast CRM1 is in a dynamic subcomplex with CAN/Nup214 and a novel nuclear pore component Nup88. EMBO J 16:807-16 (1997) PMID:9049309
